A lipid-related gene of Rattus norvegicus (LIPID MAPS Proteome Database).

KEGG pathways: PPAR signaling pathway
Reactome pathways: HDL-mediated lipid transport; Lipid digestion, mobilization, and transport; Lipoprotein metabolism; Metabolism; Metabolism of lipids and lipoproteins
GO function: lipid binding (IEA)
GO process: sperm motility (IEA); vitamin E biosynthetic process (IEA)
GO component: extracellular space (IEA)
Domains: Bactericidal permeability-increasing protein, alpha/beta domain; Lipid-binding serum glycoprotein, C-terminal; Lipid-binding serum glycoprotein, N-terminal; Lipid-binding serum glycoprotein, conserved site

Together, these records describe Pltp, phospholipid transfer protein (Rattus norvegicus).